PKD1P6 (Homo sapiens): relations recorded in Comparative Toxicogenomics Database

PKD1P6 is affected by 2,2',5,5'-tetrachlorobiphenyl [PMID 36804509]; aristolochic acid A [PMID 33212167].